Pathway: thiamine diphosphate biosynthesis
Organism: Xylella fastidiosa (strain Temecula1 / ATCC 700964)

Class: Cofactor biosynthesis

Member: Phosphomethylpyrimidine synthase, gene thiC (PD_0903), UniProt Q87CY6, EC 4.1.99.17
  5-amino-1-(5-phospho-beta-D-ribosyl)imidazole + S-adenosyl-L-methionine = 4-amino-2-methyl-5-(phosphooxymethyl)pyrimidine + CO + 5'-deoxyadenosine + formate + L-methionine + 3 H(+) [RHEA:24840]
  Cofactors: [4Fe-4S] cluster
  Function: Catalyzes the synthesis of the hydroxymethylpyrimidine phosphate (HMP-P) moiety of thiamine from aminoimidazole ribotide (AIR) in a radical S-adenosyl-L-methionine (SAM)-dependent reaction.
  Evidence for the pathway: by sequence model
Member: Thiazole synthase, gene thiG (PD_1877), UniProt Q87AE8, EC 2.8.1.10
  [ThiS sulfur-carrier protein]-C-terminal-Gly-aminoethanethioate + 2-iminoacetate + 1-deoxy-D-xylulose 5-phosphate = [ThiS sulfur-carrier protein]-C-terminal Gly-Gly + 2-[(2R,5Z)-2-carboxy-4-methylthiazol-5(2H)-ylidene]ethyl phosphate + 2 H2O + H(+) [RHEA:26297]
  Location: Cytoplasm
  Function: Catalyzes the rearrangement of 1-deoxy-D-xylulose 5-phosphate (DXP) to produce the thiazole phosphate moiety of thiamine. Sulfur is provided by the thiocarboxylate moiety of the carrier protein ThiS. In vitro, sulfur can be provided by H(2)S.
  Evidence for the pathway: by sequence model

Sub-pathway: thiamine phosphate from 4-amino-2-methyl-5-diphosphomethylpyrimidine and 4-methyl-5-(2-phosphoethyl)-thiazole
Step 1 of 1: Thiamine-phosphate synthase, gene thiE (PD_1687), UniProt Q87AX6, EC 2.5.1.3
  2-[(2R,5Z)-2-carboxy-4-methylthiazol-5(2H)-ylidene]ethyl phosphate + 4-amino-2-methyl-5-(diphosphooxymethyl)pyrimidine + 2 H(+) = thiamine phosphate + CO2 + diphosphate [RHEA:47844]
  2-(2-carboxy-4-methylthiazol-5-yl)ethyl phosphate + 4-amino-2-methyl-5-(diphosphooxymethyl)pyrimidine + 2 H(+) = thiamine phosphate + CO2 + diphosphate [RHEA:47848]
  4-methyl-5-(2-phosphooxyethyl)-thiazole + 4-amino-2-methyl-5-(diphosphooxymethyl)pyrimidine + H(+) = thiamine phosphate + diphosphate [RHEA:22328]
  Cofactors: Mg(2+)
  Function: Condenses 4-methyl-5-(beta-hydroxyethyl)thiazole monophosphate (THZ-P) and 2-methyl-4-amino-5-hydroxymethyl pyrimidine pyrophosphate (HMP-PP) to form thiamine monophosphate (TMP).
  Evidence for the pathway: by sequence model
